PLEKHG1 (pleckstrin homology domain containing, family G (with RhoGef domain) member 1)
Signalling relations curated in SPIKE. Organism: Homo sapiens.

- Upstream: ATM regulates (effect not stated) PLEKHG1 by phosphorylation [Matsuoka 2007, PMID 17525332]